Text mining of the figure suggests these Homo sapiens genes: GABARAP, TSC1, RHEB, MTOR

Caption: Modes of action of lipids in enterovirus replication. (A) The processes of lipid signal transduction regulated by enteroviruses. Class I PI3Ks and their downstream product PI(3,4,5)P3 regulate mTORC1 signals. The phosphorylation of PI(4,5)P2 via PI3K activates the AKT signaling pathway. AKT blocks the inhibitory effect of TSC1-TSC2 complex on Rheb. Activated Rheb in turn promotes mTORC1 complex signaling. Rapamycin inhibits the mTORC1 complex (violet T arrow) and further enhances production of enteroviruses, which also have an inhibitory effect on mTORC1 (grey T arrow). 3-MA inhibits the class I PI3K and shuts off its downstream signaling (violet T arrow); (B) Picornaviruses recruit PI3P effectors (grey arrow) to the outer membranes of autophagosomes. PI3P lipids on autophagosome membranes directly interact with PI3P effectors to induce signals for membrane budding, membrane fusion, and vesicular transport of autophagosomes; 3-MA inhibits the recruitment of PI3P effectors to PI3P lipids (violet T arrow); (C) Enteroviruses recruit PI4KIIIβ (grey arrow) via Golgi-localized host factors, resulting in an increase of PI4P lipids. These lipids are commonly found to localize on autolysosome membranes and are converted to PI(4,5)P2 by PIP5K for autophagic lysosome reformation. Enviroxime inhibits PI4KIIIβ and itraconazole inhibits cholesterol and PI4P transfers (violet T arrow).
Paper: The Autophagic Machinery in Enterovirus Infection. Jeffrey K. F. Lai, et al. Viruses. 2016 Feb;8(2):32. PMC4776187, Figure 3
Pathway figure: Modes of action of lipids in enterovirus replication
